Operon: Glucuronate Pathway Inactivation III  (SMP0002277, PW002345)

Organism: Escherichia coli
Category: Protein

Steps
1. Exu regulon transcriptional regulator (exuR) => Exu regulon transcriptional regulator (exuR) (the change is not specified)

Proteins
Exu regulon transcriptional regulator (exuR, P0ACL2)

Summary
The glucuronate pathway operon is a bicistronic operon consisting of the genes uxuA and uxuB. The transcription of this operon is activated by CRP-cAMP DNA-binding transcriptional dual regulator binding to -57.5 or -142.5 bp off the promoter. The transcription of the operon can be repressed by multiple means: -UxuR (UxuR DNA-binding transcriptional repressor) binding -159.5 or -53.5 off the promoter -ExuR (ExuR DNA-binding transcriptional repressor) binding to -159.5 or -53.5 off the promoter -OxyR (OxyR DNA-binding transcriptional dual regulator) binding to -54 or -32 off the promoter